MNXR204586: reaction in the MetaNetX namespace

Reaction: 5-amino-6-(5-phospho-D-ribosylamino)uracil + NH4(+) = 2,5-Diamino-6-(ribosylamino)-4-(3H)-pyrimidinone 5-phosphate + H(+) + H2O
Mass and charge balanced.

The same reaction in each source database:
- VMH DHPPDA2: h + Water + 2,5-Diamino-6-(ribosylamino)-4-(3H)-pyrimidinone 5-phosphate => Ammonium + 5-Amino-6-(5-phosphoribosylamino)uracil
